Organism: Rhodospirillales
Source: RegPrecise 3
Regulator type: Transcription factor
Regulation mode: repressor
Genomes: Gluconacetobacter diazotrophicus PAl 5 (5 genes); Azospirillum sp. B510 (7 genes); Rhodospirillum rubrum ATCC 11170 (3 genes); Magnetospirillum magnetotacticum MS-1 (5 genes); Gluconobacter oxydans 621H (7 genes); Magnetospirillum magneticum AMB-1 (4 genes); Granulibacter bethesdensis CGDNIH1 (6 genes); Rhodospirillum centenum SW (4 genes); Acetobacter pasteurianus IFO 3283-01 (5 genes)
Most common sites: ACTATGTTATAATGTAACAAATA, GAAACGTTATATCATACGGTTTA, TATTTGTTACATTATAACATAGT, TGTACGTTATGATATAACATTAC, GTCACGTTATAACGTAACATGTC, GACATGTTACGTTATAACGTGAC

Regulated gene orthologs, most conserved first:
- zur (Zinc uptake regulation protein Zur): 4 of 9 genomes (Gdia_1959, Magn03007851, amb2309, APA01_22640)
- omr (Predicted zinc-regulated TonB-dependent outer membrane transporter): 4 of 9 genomes (Gdia_1456, GOX0561, GbCGDNIH1_1357, APA01_04190)
- znuC3 (ABC-type Mn/Zn transport systems, ATPase component): 4 of 9 genomes (AZL_d00760, Magn03007852, amb2310, RC1_3160)
- znuB3 (Zinc ABC transporter, inner membrane permease protein ZnuB): 4 of 9 genomes (AZL_d00750, Magn03007853, amb2311, RC1_3159)
- znuA3 (Zinc ABC transporter, periplasmic-binding protein ZnuA): 4 of 9 genomes (AZL_d00770, Magn03007850, amb2308, RC1_3161)
- znuA2 (Zinc ABC transporter, periplasmic-binding protein ZnuA): 3 of 9 genomes (Gdia_1958, GOX1044, APA01_22630)
- znuC2 (Zinc ABC transporter, ATP-binding protein ZnuC): 3 of 9 genomes (Gdia_1957, GOX1045, APA01_22620)
- znuB2 (Zinc ABC transporter, inner membrane permease protein ZnuB): 3 of 9 genomes (Gdia_1956, GOX1046, APA01_22610)
- PF08856 (Hypothetical protein): 3 of 9 genomes (AZL_004800, GOX2213, GbCGDNIH1_0784)
- znuC (Zinc ABC transporter, ATP-binding protein ZnuC): 3 of 9 genomes (AZL_004790, Rru_A3702, GbCGDNIH1_1210)
- znuB (Zinc ABC transporter, inner membrane permease protein ZnuB): 3 of 9 genomes (AZL_004780, Rru_A3703, GbCGDNIH1_1209)
- znuA (Zinc ABC transporter, periplasmic-binding protein ZnuA): 3 of 9 genomes (AZL_004770, Rru_A3704, GbCGDNIH1_1208)
- yciC (Putative zinc chaperone, COG0523 family): 2 of 9 genomes (GOX2212, GbCGDNIH1_1545)
- znuA4 (Zinc ABC transporter, periplasmic-binding protein ZnuA): 1 of 9 genomes (Magn03000731)
- omr1 (Predicted zinc-regulated TonB-dependent outer membrane transporter): 1 of 9 genomes (GOX0562)
- omr2 (Predicted zinc-regulated TonB-dependent outer membrane transporter): 1 of 9 genomes (RC1_3938)

Regulog: Zur - Rhodospirillales
Biological process: Zinc homeostasis
Effector: Zinc ion, (Zn2+)
Regulator family: FUR
